Diterpenes
Homo sapiens, Comparative Toxicogenomics Database, MeSH D004224

Effects on cell and tissue processes:
- [di-n-hexyl phthalate affects terpenoid metabolic process] which results in decreased abundance of Diterpenes, in Bone and Bones, Cell Line, Tumor (PMID 33043605)
